DHX36 (Homo sapiens): relations recorded in Comparative Toxicogenomics Database
Pathway Commons computed the links between genes from records about chemicals. Many just mean that two genes share a chemical or a treatment in the cited papers.

DHX36 has its expression controlled by FGF2 [PMID 37664457].
DHX36 is affected by 1-chloro-2,4-dinitrobenzene; 2,2',4,4'-Tetrabromodiphenyl ether [PMID 31675489]; 2,4,6-tribromophenol [PMID 31675489]; 2,4-dibromophenyl 2,4,6-tribromophenyl ether [PMID 31675489]; 2-methylcholine [PMID 21179406]; 3,3',5,5'-tetrabromobisphenol A [PMID 31675489]; FR900359 [PMID 37730182]; Resveratrol [PMID 23557933]; aristolochic acid A [PMID 33212167]; benzo[a]pyrene [PMID 27901495]; benzo[a]pyrene diol epoxide I [PMID 20018196]; bisphenol A [PMID 31675489, 37567409]; cadmium atom [PMID 35301059, 37325564]; caffeine [PMID 35688186]; copper(II) sulfate [PMID 19549813]; coumarin [PMID 35688186]; cyclosporin A [PMID 25562108]; decabromodiphenyl ether [PMID 31675489]; disodium selenite [PMID 18175754]; doxorubicin [PMID 29803840]; haloperidol [PMID 34122009]; ivermectin [PMID 32959892]; methylparaben [PMID 31745603]; ribonucleotide; sodium arsenite [PMID 30528433].
DHX36 is affected by thimerosal [PMID 27188386]; vorinostat [PMID 27188386].